Organism: Mus musculus

Ligands in cell-cell communication lists:
1. Mdk (Midkine): listed by CellChatDB v2, LIANA mouse consensus; MK signalling; secreted signaling; PMID 28356350
2. Ptn (Pleiotrophin): listed by CellChatDB v2, LIANA mouse consensus; PTN signalling; secreted signaling; PMID 28356350, 25620911

Receptor: Ncl